Phosphatidylethanolamine biosynthesis in Mesorhizobium japonicum (strain LMG 29417 / CECT 9101 / MAFF 303099) (Mesorhizobium loti (strain MAFF 303099))

Class: Phospholipid metabolism

Sub-pathway: phosphatidylethanolamine from CDP-diacylglycerol
Step 2 of 2: Phosphatidylserine decarboxylase proenzyme, gene psd (mlr7821), UniProt Q984W0, EC 4.1.1.65
  a 1,2-diacyl-sn-glycero-3-phospho-L-serine + H(+) = a 1,2-diacyl-sn-glycero-3-phosphoethanolamine + CO2 [RHEA:20828]
  Cofactors: pyruvate
  Location: Cell membrane; Peripheral membrane protein
  Function: Catalyzes the formation of phosphatidylethanolamine (PtdEtn) from phosphatidylserine (PtdSer).
  Evidence for the pathway: by sequence model
